A KEGG ortholog group

Reactions catalysed
ATP + 7,8-Diaminononanoate + CO2 <=> ADP + Orthophosphate + Dethiobiotin (R03182)
S-Adenosyl-L-methionine + 8-Amino-7-oxononanoate <=> S-Adenosyl-4-methylthio-2-oxobutanoate + 7,8-Diaminononanoate (R03231)
7,8-Diaminononanoate + CO2 <=> 8-Amino-7-(carboxyamino)nonanoate (R12933)
8-Amino-7-(carboxyamino)nonanoate + ATP <=> Dethiobiotin + ADP + Orthophosphate (R12934)
Spermidine + 8-Amino-7-oxononanoate <=> N-(3-Aminopropyl)-4-aminobutanal + 7,8-Diaminononanoate (R13517)

Pathways
Biotin metabolism (map00780)
Metabolic pathways (map01100)
Biosynthesis of cofactors (map01240)

Modules
Biotin biosynthesis, pimeloyl-ACP/CoA => biotin (M00123)

Functional classification
Enzymes > 2. Transferases > 2.6  Transferring nitrogenous groups > 2.6.1  Transaminases > 2.6.1.127  spermidine---8-amino-7-oxononanoate transaminase
Enzymes > 6. Ligases > 6.3  Forming carbon-nitrogen bonds > 6.3.3  Cyclo-ligases > 6.3.3.3  dethiobiotin synthase

This ortholog is bifunctional dethiobiotin synthetase / spermidine---8-amino-7-oxononanoate transaminase.
KEGG ortholog K19562
Symbol: BIO3-BIO1
EC: 6.3.3.3, 2.6.1.127

Genes in model organisms
Arabidopsis thaliana (thale cress): BIO1
Oryza sativa japonica (Japanese rice): BIO1

Cross-references
GO: 0004141

References
Cobessi D et al. Biochemical and structural characterization of the Arabidopsis bifunctional enzyme dethiobiotin synthetase-diaminopelargonic acid aminotransferase: evidence for substrate channeling in biotin synthesis. Plant Cell 24:1608-25 (2012) doi:10.1105/tpc.112.097675
Noble CG et al. The plant Diaminopelargonic acid aminotransferase uses spermidine as its amino donor. Plant J 121:e70076 (2025) doi:10.1111/tpj.70076
